GNMT: innate immunity interactions
Curated in InnateDB. Organism: Homo sapiens.

ARRB1 interacts with GNMT (physical association). pull down, epithelial cell, embryonic kidney cell line, PMID 21988832; coimmunoprecipitation, epithelial cell, embryonic kidney cell line, PMID 21988832; affinity chromatography technology, PMID 21988832